FOXP2: innate immunity interactions
Curated in InnateDB. Organism: Homo sapiens.

AES interacts with FOXP2 (physical association). two hybrid, PMID 25416956